Cell-Penetrating Peptides
organism not stated, Comparative Toxicogenomics Database, MeSH D057846

Cell-Penetrating Peptides binds to protein:
- ARNT (PMID 23454269)

Interactions in context:
- [Cell-Penetrating Peptides binds to ARNT protein] inhibits the reaction [cobaltous chloride results in increased activity of HIF1A protein] (PMID 23454269)
- [Cell-Penetrating Peptides binds to ARNT protein] inhibits the reaction [HIF1A protein binds to ARNT protein] (PMID 23454269)
- [[Cell-Penetrating Peptides binds to ARNT protein] inhibits the reaction [HIF1A protein binds to ARNT protein]] which results in decreased activity of HIF1A protein (PMID 23454269)
- [Cell-Penetrating Peptides binds to ARNT protein] which results in decreased activity of HIF1A protein (PMID 23454269)
